Fancd2 (MGI:MGI:2448480)
GO-CAM causal activity model. Organism: Mus musculus.

Annotated activities:
- Fancd2 acts causally upstream of or within brain morphogenesis [PMID 24483844]
- Fancd2 acts causally upstream of or within DNA damage response [PMID 12893777]
- Fancd2 acts causally upstream of or within regulation of inflammatory response [PMID 24501220]
- Fancd2 acts causally upstream of or within homologous chromosome pairing at meiosis [PMID 12893777]
- Fancd2 acts causally upstream of or within neuronal stem cell population maintenance (occurs in brain subventricular zone) [PMID 24483844]
- Fancd2 acts causally upstream of or within obsolete regulation of DNA-binding transcription factor activity [PMID 24501220]
- Fancd2 acts causally upstream of or within neuronal stem cell population maintenance (occurs in brain ventricular layer) [PMID 24483844]
- Fancd2 acts causally upstream of or within cellular response to oxidative stress (occurs in neural stem cell; occurs in brain) [PMID 24483844]
- Fancd2 acts causally upstream of or within gamete generation [PMID 12893777]
- Fancd2 acts causally upstream of or within regulation of CD40 signaling pathway [PMID 24501220]
- Fancd2 acts causally upstream of or within regulation of regulatory T cell differentiation [PMID 24501220]
- Fancd2 has protein binding; input Ggn [PMID 23451117]
Other statements:
- Fancd2 (located in condensed chromosome) [PMID 12913077]
- Fancd2 (located in nucleus) [PMID 24001775]